dehydro-D-arabinono-1,4-lactone biosynthesis

Organisms with evidence: Saccharolobus solfataricus, Saccharomyces cerevisiae
Source: MetaCyc

Reactions in order:
1. D-arabinofuranose + NADP+ => D-arabinono-1,4-lactone + NADPH + H+ (EC 1.1.1.427; RXN-8776)
   enzyme: D-arabinose 1-dehydrogenase [Sulfolobus solfataricus], encoded by araDH (SSO1300); cofactors: Zn2+
2. D-arabinofuranose + NAD+ => H+ + NADH + D-arabinono-1,4-lactone (EC 1.1.1.116; D-ARABINOSE-1-DEHYDROGENASE-RXN)
   enzyme: D-arabinose dehydrogenase [Saccharomyces cerevisiae], encoded by ARA2 (YMR041C)
3. D-arabinono-1,4-lactone + oxygen => dehydro-D-arabinono-1,4-lactone + hydrogen peroxide (EC 1.1.3.37; 1.1.3.37-RXN)
   enzyme: D-arabinono-1,4-lactone oxidase [Saccharomyces cerevisiae], encoded by ALO1 (YML086C)
   follows step 1

Genes (3): araDH, ARA2, ALO1

Identifier: PWY3O-6
Synonyms: previously called D-erythroascorbate (erythroascorbate, erythroascorbic acid) biosynthesis
Pathway class: Vitamin Biosynthesis
Expected taxonomic range: Fungi
